mannosyl-oligosaccharide 1,2-alpha-mannosidase
Rhea reaction RHEA:56028

Enzyme classification: EC 3.2.1.113, mannosyl-oligosaccharide 1,2-alpha-mannosidase
Equation: N(4)-(alpha-D-Man-(1->2)-alpha-D-Man-(1->2)-alpha-D-Man-(1->3)-[alpha-D-Man-(1->3)-[alpha-D-Man-(1->2)-alpha-D-Man-(1->6)]-alpha-D-Man-(1->6)]-beta-D-Man-(1->4)-beta-D-GlcNAc-(1->4)-beta-D-GlcNAc)-L-asparaginyl-[protein] (N-glucan mannose isomer 8A1,2,3B1,3) + 3 H2O = N(4)-(alpha-D-Man-(1->3)-[alpha-D-Man-(1->3)-[alpha-D-Man-(1->6)]-alpha-D-Man-(1->6)]-beta-D-Man-(1->4)-beta-D-GlcNAc-(1->4)-beta-D-GlcNAc)-L-asparaginyl-[protein] (N-glucan mannose isomer 5A1,2) + 3 beta-D-mannose
Participants:
- N(4)-(alpha-D-Man-(1->2)-alpha-D-Man-(1->2)-alpha-D-Man-(1->3)-[alpha-D-Man-(1->3)-[alpha-D-Man-(1->2)-alpha-D-Man-(1->6)]-alpha-D-Man-(1->6)]-beta-D-Man-(1->4)-beta-D-GlcNAc-(1->4)-beta-D-GlcNAc)-L-asparaginyl-[protein] (N-glucan mannose isomer 8A1,2,3B1,3): GENERIC:14358; reactive part N(4)-{alpha-D-Man-(1->2)-alpha-D-Man-(1->2)-alpha-D-Man-(1->3)-[alpha-D-Man-(1->3)-[alpha-D-Man-(1->2)-alpha-D-Man-(1->6)]-alpha-D-Man-(1->6)]-beta-D-Man-(1->4)-beta-D-GlcNAc-(1->4)-beta-D-GlcNAc}-L-Asn residue (CHEBI:60628)
- 3 x H2O [water]: CHEBI:15377; formula H2O, charge 0; SMILES O
- N(4)-(alpha-D-Man-(1->3)-[alpha-D-Man-(1->3)-[alpha-D-Man-(1->6)]-alpha-D-Man-(1->6)]-beta-D-Man-(1->4)-beta-D-GlcNAc-(1->4)-beta-D-GlcNAc)-L-asparaginyl-[protein] (N-glucan mannose isomer 5A1,2): GENERIC:14367; reactive part N(4)-(alpha-D-Man-(1->3)-[alpha-D-Man-(1->3)-[alpha-D-Man-(1->6)]-alpha-D-Man-(1->6)]-beta-D-Man-(1->4)-beta-D-GlcNAc-(1->4)-beta-D-GlcNAc)-L-Asn residue (CHEBI:59087)
- 3 x beta-D-mannose [β-D-mannose]: CHEBI:28563; formula C6H12O6, charge 0; SMILES OC[C@H]1O[C@@H](O)[C@@H](O)[C@@H](O)[C@@H]1O
Reaction SMILES (left to right): *N[C@@H](CC(=O)N[C@@H]1O[C@H](CO)[C@@H](O[C@@H]2O[C@H](CO)[C@@H](O[C@@H]3O[C@H](CO[C@H]4O[C@H](CO[C@H]5O[C@H](CO)[C@@H](O)[C@H](O)[C@@H]5O[C@H]5O[C@H](CO)[C@@H](O)[C@H](O)[C@@H]5O)[C@@H](O)[C@H](O[C@H]5O[C@H](CO)[C@@H](O)[C@H](O)[C@@H]5O)[C@@H]4O)[C@@H](O)[C@H](O[C@H]4O[C@H](CO)[C@@H](O)[C@H](O)[C@@H]4O[C@H]4O[C@H](CO)[C@@H](O)[C@H](O)[C@@H]4O[C@H]4O[C@H](CO)[C@@H](O)[C@H](O)[C@@H]4O)[C@@H]3O)[C@H](O)[C@H]2NC(C)=O)[C@H](O)[C@H]1NC(C)=O)C(*)=O.[H]O[H].[H]O[H].[H]O[H]>>*N[C@@H](CC(=O)N[C@@H]1O[C@H](CO)[C@@H](O[C@@H]2O[C@H](CO)[C@@H](O[C@@H]3O[C@H](CO[C@H]4O[C@H](CO[C@H]5O[C@H](CO)[C@@H](O)[C@H](O)[C@@H]5O)[C@@H](O)[C@H](O[C@H]5O[C@H](CO)[C@@H](O)[C@H](O)[C@@H]5O)[C@@H]4O)[C@@H](O)[C@H](O[C@H]4O[C@H](CO)[C@@H](O)[C@H](O)[C@@H]4O)[C@@H]3O)[C@H](O)[C@H]2NC(C)=O)[C@H](O)[C@H]1NC(C)=O)C(*)=O.OC[C@H]1O[C@@H](O)[C@@H](O)[C@@H](O)[C@@H]1O.OC[C@H]1O[C@@H](O)[C@@H](O)[C@@H](O)[C@@H]1O.OC[C@H]1O[C@@H](O)[C@@H](O)[C@@H](O)[C@@H]1O
Status: approved, chemically balanced.
Gene Ontology function: GO:0004571 mannosyl-oligosaccharide 1,2-alpha-mannosidase activity
Cross-references: MetaCyc RXN-18910
Comment: Multi-step reaction: RHEA:56032 + RHEA:56036 + RHEA:56040

Enzymes curated in Swiss-Prot (35 proteins, 26 organisms):
- Arabidopsis thaliana (Mouse-ear cress): MNS2, Mannosyl-oligosaccharide 1,2-alpha-mannosidase MNS2 (Q8H116; experimental; PMID:19914916); MNS3, Mannosyl-oligosaccharide 1,2-alpha-mannosidase MNS3 (Q93Y37; experimental; PMID:20023195); MNS1, Mannosyl-oligosaccharide 1,2-alpha-mannosidase MNS1 (Q9C512; experimental; PMID:19914916)
- Coccidioides posadasii (strain RMSCC 757 / Silveira) (Valley fever fungus): CPSG_02648, Mannosyl-oligosaccharide alpha-1,2-mannosidase (E9CXX8; experimental)
- Homo sapiens (Human): MAN1A2, Mannosyl-oligosaccharide 1,2-alpha-mannosidase IB (O60476; by similarity); MAN1A1, Mannosyl-oligosaccharide 1,2-alpha-mannosidase IA (P33908; by similarity); EDEM3, ER degradation-enhancing alpha-mannosidase-like protein 3 (Q9BZQ6; by similarity); MAN1C1, Mannosyl-oligosaccharide 1,2-alpha-mannosidase IC (Q9NR34; by similarity); MAN1B1, Endoplasmic reticulum mannosyl-oligosaccharide 1,2-alpha-mannosidase (Q9UKM7; experimental; PMID:10409699, PMID:12090241, PMID:15713668)
- Penicillium citrinum: MSDC, Mannosyl-oligosaccharide alpha-1,2-mannosidase (P31723; experimental; PMID:8452520)
- Saccharomyces cerevisiae (strain ATCC 204508 / S288c) (Baker's yeast): MNS1, Endoplasmic reticulum mannosyl-oligosaccharide 1,2-alpha-mannosidase (P32906; experimental; PMID:12090241)
- Schizosaccharomyces pombe (strain 972 / ATCC 24843) (Fission yeast): SPAC2E1P5.01c, Endoplasmic reticulum mannosyl-oligosaccharide 1,2-alpha-mannosidase (Q9P7C3; experimental; PMID:16079177)
- Spodoptera frugiperda (Fall armyworm): Mannosyl-oligosaccharide alpha-1,2-mannosidase IA (O18498; experimental; PMID:10764822)
- Aspergillus clavatus (strain ATCC 1007 / CBS 513.65 / DSM 816 / NCTC 3887 / NRRL 1 / QM 1276 / 107): mns1B, Probable mannosyl-oligosaccharide alpha-1,2-mannosidase 1B (A1CP08; by similarity)
- Aspergillus fischeri (strain ATCC 1020 / DSM 3700 / CBS 544.65 / FGSC A1164 / JCM 1740 / NRRL 181 / WB 181) (Neosartorya fischeri): mns1B, Probable mannosyl-oligosaccharide alpha-1,2-mannosidase 1B (A1D1W1; by similarity)
- Aspergillus flavus (strain ATCC 200026 / FGSC A1120 / IAM 13836 / NRRL 3357 / JCM 12722 / SRRC 167): mns1B, Probable mannosyl-oligosaccharide alpha-1,2-mannosidase 1B (B8N417; by similarity)
- Aspergillus fumigatus (strain ATCC MYA-4609 / CBS 101355 / FGSC A1100 / Af293) (Neosartorya fumigata): mns1B, Probable mannosyl-oligosaccharide alpha-1,2-mannosidase 1B (Q4WRZ5; by similarity)
- Aspergillus fumigatus (strain CBS 144.89 / FGSC A1163 / CEA10) (Neosartorya fumigata): mns1B, Probable mannosyl-oligosaccharide alpha-1,2-mannosidase 1B (B0XMT4; by similarity)
- Aspergillus nidulans (strain FGSC A4 / ATCC 38163 / CBS 112.46 / NRRL 194 / M139) (Emericella nidulans): mns1B, Mannosyl-oligosaccharide alpha-1,2-mannosidase 1B (Q5BF93; by similarity)
- Aspergillus niger (strain ATCC MYA-4892 / CBS 513.88 / FGSC A1513): mns1B, Probable mannosyl-oligosaccharide alpha-1,2-mannosidase 1B (A2QAS2; by similarity)
- Aspergillus oryzae (strain ATCC 42149 / RIB 40) (Yellow koji mold): mns1B, Mannosyl-oligosaccharide alpha-1,2-mannosidase 1B (Q2ULB2; by similarity)
- Aspergillus phoenicis (Aspergillus saitoi): mns1B, Mannosyl-oligosaccharide alpha-1,2-mannosidase 1B (Q12563; by similarity)
- Aspergillus terreus (strain NIH 2624 / FGSC A1156): mns1B, Probable mannosyl-oligosaccharide alpha-1,2-mannosidase 1B (Q0D076; by similarity)
- Caenorhabditis elegans: mans-2, Mannosyl-oligosaccharide 1,2-alpha-mannosidase mans-2 (Q18788; by similarity)
- Candida albicans (Yeast): MNS1, Mannosyl-oligosaccharide 1,2-alpha-mannosidase (Q8J0Q0; by similarity)
- Drosophila melanogaster (Fruit fly): alpha-Man-Ia, Mannosyl-oligosaccharide alpha-1,2-mannosidase IA (P53624; by similarity)
- Mus musculus (Mouse): Man1b1, Endoplasmic reticulum mannosyl-oligosaccharide 1,2-alpha-mannosidase (A2AJ15; by similarity); Man1a2, Mannosyl-oligosaccharide 1,2-alpha-mannosidase IB (P39098; by similarity); Man1a1, Mannosyl-oligosaccharide 1,2-alpha-mannosidase IA (P45700; by similarity); Edem3, ER degradation-enhancing alpha-mannosidase-like protein 3 (Q2HXL6; by similarity)
- Oryctolagus cuniculus (Rabbit): MAN1A1, Mannosyl-oligosaccharide 1,2-alpha-mannosidase IA (P45701; by similarity)
- Rattus norvegicus (Rat): Man1b1, Endoplasmic reticulum mannosyl-oligosaccharide 1,2-alpha-mannosidase (B2GUY0; by similarity)
- Sus scrofa (Pig): MAN1A1, Mannosyl-oligosaccharide 1,2-alpha-mannosidase IA (O02773; by similarity)
- Trichophyton mentagrophytes (strain ATCC MYA-4681 / CBS 112371) (Arthroderma benhamiae): ARB_00035, Probable mannosyl-oligosaccharide alpha-1,2-mannosidase ARB_00035 (D4AV26; by similarity)
- Xenopus laevis (African clawed frog): edem3, ER degradation-enhancing alpha-mannosidase-like protein 3 (Q6GQB9; by similarity)

Literature: PMID:9592125, PMID:10915796, PMID:9719679, PMID:19181540, PMID:500665, PMID:7061502, PMID:7588811
